Organism: Homo sapiens
Source: CollecTRI2
Regulator class: candidate transcription cofactor
Content: signed links from curated resources and from text mining of abstracts (ExTRI2); counts in brackets are statements of an increase or a decrease

Activated targets (139):
- ACTA1 (actin alpha 1, skeletal muscle): ExTRI2; PMID 32216836
- ADIPOQ (adiponectin, C1Q and collagen domain containing): ExTRI2; PMID 15483105, 19368716
- AKT1 (AKT serine/threonine kinase 1): ExTRI2 (24 up, 2 down); PMID 23203808, 27789707, 35636967, 15785735, 24762959, 31506424, 31698509, 12118367 and 29 more
- ATG12 (autophagy related 12): ExTRI2; PMID 34044059
- ATG5 (autophagy related 5): ExTRI2; PMID 34044059
- ATG7 (autophagy related 7): ExTRI2; PMID 34044059
- ATR (ATR checkpoint kinase): ExTRI2 (2 up, 0 down); PMID 21779429, 26358474
- AURKA (aurora kinase A): ExTRI2; PMID 27138567
- AURKB (aurora kinase B): ExTRI2; PMID 28619752
- BCL2 (BCL2 apoptosis regulator): ExTRI2 (2 up, 0 down); PMID 32482024, 19447220
- BCL2L11 (BCL2 like 11): ExTRI2 (2 up, 0 down); PMID 22729845, 21716144
- BDNF (brain derived neurotrophic factor): ExTRI2 (3 up, 1 down); PMID 20142488, 19589373, 22815222, 24405657, 20955337
- BECN1 (beclin 1): ExTRI2; PMID 34044059, 32216836
- CALCA (calcitonin related polypeptide alpha): ExTRI2; PMID 20844136
- CCL5 (C-C motif chemokine ligand 5): ExTRI2; PMID 23641195
- CCNB1 (cyclin B1): ExTRI2; PMID 32482024
- CCND1 (cyclin D1): ExTRI2 (2 up, 1 down); PMID 25003996, 16211454, 29152756, 11486025, 35326689
- CCR5 (C-C motif chemokine receptor 5): ExTRI2; PMID 11237703
- CD274 (CD274 molecule): ExTRI2 (24 up, 9 down); PMID 30455128, 37444518, 31480591, 32399275, 29568386, 28978110, 29137273, 30711629 and 17 more
- CDC25B (cell division cycle 25B): ExTRI2; PMID 21779429
- CDC25C (cell division cycle 25C): ExTRI2; PMID 32482024
- CDH2 (cadherin 2): ExTRI2; PMID 16585196, 18451162
- CDH5 (cadherin 5): ExTRI2; PMID 32216836
- CDK20 (cyclin dependent kinase 20): ExTRI2; PMID 19546160
- CHEK1 (checkpoint kinase 1): ExTRI2; PMID 21779429
- CTNNB1 (catenin beta 1): ExTRI2 (3 up, 0 down); PMID 21423209, 20350802, 19433454, 11486025, 16585196, 26364599
- CXCL1 (C-X-C motif chemokine ligand 1): ExTRI2; PMID 21500189
- CXCL2 (C-X-C motif chemokine ligand 2): ExTRI2; PMID 23641195
- CXCL8 (C-X-C motif chemokine ligand 8): ExTRI2; PMID 22815748, 35205376, 21500189
- DCLK1 (doublecortin like kinase 1): ExTRI2; PMID 28560410
- DNM1L (dynamin 1L): ExTRI2; PMID 30311833
- DNMT1 (DNA methyltransferase 1): ExTRI2; PMID 34630712
- EGFR (epidermal growth factor receptor): ExTRI2 (5 up, 4 down); PMID 27330189, 31506424, 29568386, 34298655, 22262855, 37368466, 29229599, 23720767 and 2 more
- EGR1 (early growth response 1): ExTRI2 (2 up, 0 down); PMID 24722284
- EPHB2 (EPH receptor B2): ExTRI2 (2 up, 0 down); PMID 21664574, 31698509, 27789707, 25758345
- ERBB3 (erb-b2 receptor tyrosine kinase 3): ExTRI2 (6 up, 3 down); PMID 30694565, 25117641, 31323446, 31698509, 27429073, 30390071, 20215504, 21951604
- ETS1 (ETS proto-oncogene 1, transcription factor): ExTRI2; PMID 8934537, 30004628
- ETV1 (ETS variant transcription factor 1): ExTRI2; PMID 26238631
- ETV4 (ETS variant transcription factor 4): ExTRI2 (2 up, 0 down); PMID 26238631, 12948444
- ETV5 (ETS variant transcription factor 5): ExTRI2; PMID 26238631
- EZR (ezrin): ExTRI2; PMID 29210059, 22629406
- F3 (coagulation factor III, tissue factor): ExTRI2 (2 up, 0 down); PMID 29334376, 17108099
- FAM3C (FAM3 metabolism regulating signaling molecule C): ExTRI2; PMID 33596971
- FOSL2 (FOS like 2, AP-1 transcription factor subunit): ExTRI2; PMID 31807006
- FOXM1 (forkhead box M1): ExTRI2 (2 up, 0 down); PMID 27494877, 26876216, 27185371
- GCG (glucagon): ExTRI2 (2 up, 0 down); PMID 27570447, 5631370
- GLP1R (glucagon like peptide 1 receptor): ExTRI2 (2 up, 0 down); PMID 22223580, 26518190
- GNRH1 (gonadotropin releasing hormone 1): ExTRI2; PMID 23648337
- GPHN (gephyrin): ExTRI2; PMID 34054427
- GSK3B (glycogen synthase kinase 3 beta): ExTRI2; PMID 23314853, 25003996
- HES1 (hes family bHLH transcription factor 1): ExTRI2; PMID 15870272
- HGF (hepatocyte growth factor): ExTRI2 (8 up, 1 down); PMID 37818074, 30158543, 29408807, 25522765, 22683780, 10867643, 37668356, 32642717 and 10 more
- HGFAC (HGF activator): ExTRI2; PMID 16116166
- HNF4A (hepatocyte nuclear factor 4 alpha): ExTRI2; PMID 16909210
- HPN (hepsin): ExTRI2; PMID 32290402
- HSPA4 (heat shock protein family A (Hsp70) member 4): ExTRI2; PMID 16909106
- HSPA5 (heat shock protein family A (Hsp70) member 5): ExTRI2; PMID 26115510
- ICAM1 (intercellular adhesion molecule 1): ExTRI2; PMID 30692210
- ID1 (inhibitor of DNA binding 1): ExTRI2; PMID 24490607
- IDO1 (indoleamine 2,3-dioxygenase 1): ExTRI2; PMID 35235132
- IFNA1 (interferon alpha 1): ExTRI2 (3 up, 0 down); PMID 15138582, 32094377
- IGF2 (insulin like growth factor 2): ExTRI2; PMID 31941753
- IL15 (interleukin 15): ExTRI2; PMID 15138582
- IL1B (interleukin 1 beta): ExTRI2 (2 up, 1 down); PMID 33621951, 31108386, 32556102
- IL9 (interleukin 9): ExTRI2; PMID 17186028
- ITGA3 (integrin subunit alpha 3): ExTRI2; PMID 27307589
- JUN (Jun proto-oncogene, AP-1 transcription factor subunit): ExTRI2 (2 up, 0 down); PMID 36387747
- KCNN4 (potassium calcium-activated channel subfamily N member 4): ExTRI2; PMID 34183755
- KITLG (KIT ligand): ExTRI2; PMID 19308290
- KRAS (KRas proto-oncogene, GTPase): ExTRI2; PMID 20841479
- MAP3K7 (mitogen-activated protein kinase kinase kinase 7): ExTRI2; PMID 28989054
- MAPK1 (mitogen-activated protein kinase 1): ExTRI2 (6 up, 1 down); PMID 23203808, 27196749, 28819999, 28954551, 16449979, 24722284, 31737502, 28418880 and 1 more
- MAPK3 (mitogen-activated protein kinase 3): ExTRI2 (2 up, 0 down); PMID 23203808, 26876216, 15314156
- MAPK7 (mitogen-activated protein kinase 7): ExTRI2; PMID 20687930, 28560410
- MAPK8 (mitogen-activated protein kinase 8): ExTRI2 (4 up, 0 down); PMID 28954551, 10962563, 10618718
- MDM2 (MDM2 proto-oncogene): ExTRI2 (3 up, 0 down); PMID 17329361, 22889954, 21455220
- MET (MET proto-oncogene, receptor tyrosine kinase): ExTRI2 (10 up, 2 down); PMID 26472163, 27994655, 32482024, 15264243, 29262573, 21904579, 16469801, 33849345 and 16 more
- MIR10B (microRNA 10b): ExTRI2; PMID 32010426
- MIR221 (microRNA 221): ExTRI2; PMID 21706050
- MIR222 (microRNA 222): ExTRI2 (2 up, 0 down); PMID 21706050, 36627014
- MIR27A (microRNA 27a): ExTRI2; PMID 36627014
- MMP2 (matrix metallopeptidase 2): ExTRI2 (3 up, 0 down); PMID 21540237, 35816784, 32482024
- MST1R (macrophage stimulating 1 receptor): ExTRI2; PMID 21212418, 11896610, 36361696, 22585712
- MTOR (mechanistic target of rapamycin kinase): ExTRI2 (2 up, 1 down); PMID 33377662, 34054427, 23690929, 24743740, 19447220, 23319394
- MYOD1 (myogenic differentiation 1): ExTRI2; PMID 23328666
- NANOG (Nanog homeobox): ExTRI2; PMID 37768037
- NKG7 (natural killer cell granule protein 7): ExTRI2; PMID 38182561
- NRP1 (neuropilin 1): ExTRI2; PMID 29898990
- NT5E (5'-nucleotidase ecto): ExTRI2 (3 up, 0 down); PMID 36066413, 35171350
- NTRK2 (neurotrophic receptor tyrosine kinase 2): ExTRI2; PMID 20142488
- PAK1 (p21 (RAC1) activated kinase 1): ExTRI2; PMID 31737502
- PDCD1LG2 (programmed cell death 1 ligand 2): ExTRI2 (2 up, 0 down); PMID 30723303, 29898990
- PIK3CA (phosphatidylinositol-4,5-bisphosphate 3-kinase catalytic subunit alpha): ExTRI2; PMID 33941555
- PIK3R1 (phosphoinositide-3-kinase regulatory subunit 1): ExTRI2 (3 up, 0 down); PMID 10022119, 26137585, 17329361, 15679846
- PLAU (plasminogen activator, urokinase): ExTRI2 (2 up, 0 down); PMID 9038378, 8622656
- PLAUR (plasminogen activator, urokinase receptor): ExTRI2; PMID 21500189
- PLEKHA5 (pleckstrin homology domain containing A5): ExTRI2; PMID 33677467
- PMAIP1 (phorbol-12-myristate-13-acetate-induced protein 1): ExTRI2 (3 up, 0 down); PMID 20818419, 19946333, 24030633, 25006124, 22889954
- POU5F1 (POU class 5 homeobox 1): ExTRI2; PMID 34044059
- PRKAA2 (protein kinase AMP-activated catalytic subunit alpha 2): ExTRI2; PMID 29093683
- PRKAB1 (protein kinase AMP-activated non-catalytic subunit beta 1): ExTRI2 (2 up, 0 down); PMID 38010200, 38139865
- PRKCI (protein kinase C iota): ExTRI2; PMID 31737502
- PTGS2 (prostaglandin-endoperoxide synthase 2): ExTRI2 (5 up, 1 down); PMID 19638428, 34679678, 16204019, 19920377
- PTK2 (protein tyrosine kinase 2): ExTRI2 (2 up, 0 down); PMID 20802513, 26756033
- PTK2B (protein tyrosine kinase 2 beta): ExTRI2 (2 up, 0 down); PMID 23314853, 33898310, 29152756
- PXN (paxillin): ExTRI2; PMID 20139696, 16985073
- RAB31 (RAB31, member RAS oncogene family): ExTRI2; PMID 33072555
- RAC1 (Rac family small GTPase 1): ExTRI2 (4 up, 1 down); PMID 24016866, 30108175, 33235904, 24440758, 21642981
- RBFOX3 (RNA binding fox-1 homolog 3): ExTRI2; PMID 38010200
- RET (ret proto-oncogene): ExTRI2; PMID 19787327
- ROR1 (ROR family WNT receptor 1): ExTRI2 (2 up, 0 down); PMID 24706440, 31452776
- RPS6 (ribosomal protein S6): ExTRI2 (2 up, 0 down); PMID 25955731
- RYR1 (ryanodine receptor 1): ExTRI2; PMID 12586832
- SERPINE2 (serpin family E member 2): ExTRI2; PMID 19308290
- SLC2A1 (solute carrier family 2 member 1): ExTRI2 (2 up, 0 down); PMID 29225472
- SNAI1 (snail family transcriptional repressor 1): ExTRI2 (2 up, 0 down); PMID 33621951, 27014910
- SNAI2 (snail family transcriptional repressor 2): ExTRI2 (3 up, 0 down); PMID 31807006, 26756033, 18451162
- SOCS1 (suppressor of cytokine signaling 1): ExTRI2; PMID 29898990
- SOD1 (superoxide dismutase 1): ExTRI2; PMID 33108409
- SOX2 (SRY-box transcription factor 2): ExTRI2; PMID 34044059
- SPP1 (secreted phosphoprotein 1): ExTRI2 (3 up, 0 down); PMID 11454716, 9129149, 35603556, 16186806
- SRC (SRC proto-oncogene, non-receptor tyrosine kinase): ExTRI2 (4 up, 0 down); PMID 20628031, 19804422, 31737502, 18451158
- STAT1 (signal transducer and activator of transcription 1): ExTRI2; PMID 30723303
- STAT3 (signal transducer and activator of transcription 3): ExTRI2 (5 up, 0 down); PMID 35636967, 28954551, 26876216, 36921315, 23913923, 31737502
- TEAD4 (TEA domain transcription factor 4): ExTRI2; PMID 36894036
- TNC (tenascin C): ExTRI2; PMID 34298732
- TNFRSF12A (TNF receptor superfamily member 12A): ExTRI2; PMID 24710956
- TNFSF11 (TNF superfamily member 11): ExTRI2 (2 up, 0 down); PMID 33114380
- TNNI3 (troponin I3, cardiac type): ExTRI2; PMID 32216836
- TOP1 (DNA topoisomerase I): ExTRI2; PMID 24327519
- TP73 (tumor protein p73): ExTRI2; PMID 24030633
- TPR (translocated promoter region, nuclear basket protein): ExTRI2; PMID 2250912
- TUG1 (taurine up-regulated 1): ExTRI2; PMID 31338678
- TWIST1 (twist family bHLH transcription factor 1): ExTRI2; PMID 18451162
- VEGFA (vascular endothelial growth factor A): ExTRI2 (10 up, 1 down); PMID 24016866, 26137585, 21540237, 30792648, 22194599, 22789825, 24828661, 29898990 and 3 more
- VEGFC (vascular endothelial growth factor C): ExTRI2; PMID 35171350
- VIM (vimentin): ExTRI2 (3 up, 0 down); PMID 33621951, 32396572, 18451162, 33209611
- YAP1 (Yes1 associated transcriptional regulator): ExTRI2 (2 up, 1 down); PMID 36656142, 33574090, 31737502
- ZEB1 (zinc finger E-box binding homeobox 1): ExTRI2 (2 up, 0 down); PMID 32396572, 33209611, 27014910

Repressed targets (76):
- MYC (MYC proto-oncogene, bHLH transcription factor): ExTRI2 (1 up, 1 down); PMID 25003996, 16211454, 11486025, 35301291
- MAT1A (methionine adenosyltransferase 1A): ExTRI2; PMID 18974959
- NFE2L2 (NFE2 like bZIP transcription factor 2): ExTRI2; PMID 35726417
- IL6 (interleukin 6): ExTRI2 (1 up, 1 down); PMID 15483105, 20862675, 21500189
- EZH2 (enhancer of zeste 2 polycomb repressive complex 2 subunit): ExTRI2; PMID 32920200
- TIMP3 (TIMP metallopeptidase inhibitor 3): ExTRI2; PMID 21706050
- KLF6 (KLF transcription factor 6): ExTRI2; PMID 19308290
- CRP (C-reactive protein): ExTRI2; PMID 16968575
- GLB1 (galactosidase beta 1): ExTRI2; PMID 17630952
- CXCR4 (C-X-C motif chemokine receptor 4): ExTRI2; PMID 10233917
- BMP2 (bone morphogenetic protein 2): ExTRI2; PMID 19308290
- MMP1 (matrix metallopeptidase 1): ExTRI2 (1 up, 1 down); PMID 10618718, 18625714, 28013036
- MCL1 (MCL1 apoptosis regulator, BCL2 family member): ExTRI2; PMID 24030633
- IFNB1 (interferon beta 1): ExTRI2 (0 up, 2 down); PMID 31758397, 30199924
- KDR (kinase insert domain receptor): ExTRI2 (0 up, 3 down); PMID 26137585, 24689876
- DCTN6 (dynactin subunit 6): ExTRI2; PMID 18316611
- HIF1A (hypoxia inducible factor 1 subunit alpha): ExTRI2 (1 up, 1 down); PMID 24016866, 24434513
- CLDN1 (claudin 1): ExTRI2; PMID 23509284
- FN1 (fibronectin 1): ExTRI2 (3 up, 3 down); PMID 1572284, 9764829, 18451162
- BTG1 (BTG anti-proliferation factor 1): ExTRI2 (0 up, 3 down); PMID 34679678
- CCN2 (cellular communication network factor 2): ExTRI2; PMID 27584154
- CAT (catalase): ExTRI2; PMID 33108409
- CAV1 (caveolin 1): ExTRI2; PMID 23354516, 17699771
- MMP9 (matrix metallopeptidase 9): ExTRI2 (1 up, 1 down); PMID 32482024, 25003996, 16968575, 31582211
- FOXO3 (forkhead box O3): ExTRI2; PMID 35941699
- CBL (Cbl proto-oncogene): ExTRI2; PMID 35114998, 27244893
- HSPB1 (heat shock protein family B (small) member 1): ExTRI2 (1 up, 2 down); PMID 24903273
- CDKN2A (cyclin dependent kinase inhibitor 2A): ExTRI2; PMID 34044059
- SPRY2 (sprouty RTK signaling antagonist 2): ExTRI2; PMID 32160544, 29408807
- MIR130A (microRNA 130a): ExTRI2; PMID 27915273
- GDNF (glial cell derived neurotrophic factor): ExTRI2 (1 up, 2 down); PMID 21807944
- CEACAM1 (CEA cell adhesion molecule 1): ExTRI2; PMID 19308290
- CCND3 (cyclin D3): ExTRI2; PMID 35326689
- CTSS (cathepsin S): ExTRI2; PMID 38201232
- CD70 (CD70 molecule): ExTRI2; PMID 31480591
- FGFR1 (fibroblast growth factor receptor 1): ExTRI2 (0 up, 5 down); PMID 31963871, 26272062, 33209611
- GGH (gamma-glutamyl hydrolase): ExTRI2 (1 up, 3 down); PMID 9302373, 1671389
- EIF2A (eukaryotic translation initiation factor 2A): ExTRI2; PMID 19447220
- CDH1 (cadherin 1): ExTRI2 (0 up, 7 down); PMID 15785735, 17062664, 33621951, 25306394, 9010033, 33209611
- TYMS (thymidylate synthetase): ExTRI2; PMID 9494535
- HMGB1 (high mobility group box 1): ExTRI2; PMID 38139865
- SOCS3 (suppressor of cytokine signaling 3): ExTRI2; PMID 38115008
- PIK3IP1 (phosphoinositide-3-kinase interacting protein 1): ExTRI2; PMID 19308290
- ERRFI1 (ERBB receptor feedback inhibitor 1): ExTRI2 (1 up, 1 down); PMID 34298655, 30021798
- CYP1A1 (cytochrome P450 family 1 subfamily A member 1): ExTRI2; PMID 37506884
- MPO (myeloperoxidase): ExTRI2; PMID 25770662
- DPP4 (dipeptidyl peptidase 4): ExTRI2; PMID 27570447
- RELA (RELA proto-oncogene, NF-kB subunit): ExTRI2; PMID 35726417
- GRIN2B (glutamate ionotropic receptor NMDA type subunit 2B): ExTRI2; PMID 38201232, 27086544
- NOS2 (nitric oxide synthase 2): ExTRI2 (1 up, 2 down); PMID 33108409, 31108386
- CASP3 (caspase 3): ExTRI2; PMID 24122846
- PTK6 (protein tyrosine kinase 6): ExTRI2 (1 up, 1 down); PMID 20687930, 23928995, 22124844
- SDC4 (syndecan 4): ExTRI2; PMID 26393505
- TGFB1 (transforming growth factor beta 1): ExTRI2 (1 up, 1 down); PMID 38139865, 28536401
- CDKN1A (cyclin dependent kinase inhibitor 1A): ExTRI2 (1 up, 1 down); PMID 20818419, 15107488, 22889954
- TNFSF9 (TNF superfamily member 9): ExTRI2; PMID 31480591
- ERBB2 (erb-b2 receptor tyrosine kinase 2): ExTRI2 (1 up, 4 down); PMID 30694565, 23825050, 27703380
- IFNG (interferon gamma): ExTRI2 (1 up, 2 down); PMID 33108409, 31480591
- PDCD1 (programmed cell death 1): ExTRI2 (1 up, 2 down); PMID 37880239, 30723303
- CDKN1B (cyclin dependent kinase inhibitor 1B): ExTRI2; PMID 21706050
- GAB1 (GRB2 associated binding protein 1): ExTRI2 (1 up, 1 down); PMID 10913131, 27196749, 32041944, 12686619, 21782801
- RIPK1 (receptor interacting serine/threonine kinase 1): ExTRI2; PMID 25244939
- IL10 (interleukin 10): ExTRI2 (1 up, 1 down); PMID 33108409, 22833194
- TNFSF4 (TNF superfamily member 4): ExTRI2; PMID 31480591
- DCN (decorin): ExTRI2; PMID 19433454, 27308453
- SERPINA12 (serpin family A member 12): ExTRI2; PMID 21031343
- SERPINE1 (serpin family E member 1): ExTRI2; PMID 16968575
- GFRA1 (GDNF family receptor alpha 1): ExTRI2 (0 up, 2 down); PMID 21807944
- NTRK1 (neurotrophic receptor tyrosine kinase 1): ExTRI2; PMID 12447696
- CBR1 (carbonyl reductase 1): ExTRI2 (0 up, 2 down); PMID 19638428
- BBC3 (BCL2 binding component 3): ExTRI2; PMID 23427294
- NOTUM (notum, palmitoleoyl-protein carboxylesterase): ExTRI2; PMID 26393505
- ABCB1 (ATP binding cassette subfamily B member 1): ExTRI2 (1 up, 1 down); PMID 37828612, 27014910
- PTEN (phosphatase and tensin homolog): ExTRI2; PMID 21706050, 35326689
- TNF (tumor necrosis factor): ExTRI2; PMID 16968575, 35205376
- YY1 (YY1 transcription factor): ExTRI2; PMID 37828612

Targets with no sign in the literature, given a positive sign by the database's default rules (62):
- CD40LG (CD40 ligand): ExTRI2; PMID 33437521
- THEMIS2 (thymocyte selection associated family member 2): ExTRI2; PMID 34974522
- FRS2 (fibroblast growth factor receptor substrate 2): ExTRI2; PMID 33772015
- AXL (AXL receptor tyrosine kinase): ExTRI2; PMID 30289981
- SYNGAP1 (synaptic Ras GTPase activating protein 1): ExTRI2; PMID 27086544
- DKK1 (dickkopf Wnt signaling pathway inhibitor 1): ExTRI2; PMID 33368276
- TBX5 (T-box transcription factor 5): ExTRI2; PMID 31963871
- RASSF1 (Ras association domain family member 1): ExTRI2; PMID 27395416
- AKT2 (AKT serine/threonine kinase 2): ExTRI2; PMID 23469222
- MIR3163 (microRNA 3163): ExTRI2; PMID 35603556
- CCL4 (C-C motif chemokine ligand 4): ExTRI2; PMID 35205376
- UCA1 (urothelial cancer associated 1): ExTRI2; PMID 31582211
- ANTXR2 (ANTXR cell adhesion molecule 2): ExTRI2; PMID 35189107
- PGF (placental growth factor): ExTRI2; PMID 35171350
- KHDRBS1 (KH RNA binding domain containing, signal transduction associated 1): ExTRI2; PMID 22124844
- SEMA3B (semaphorin 3B): ExTRI2; PMID 23354516
- BCL2L1 (BCL2 like 1): ExTRI2; PMID 19834061
- RPS6KB1 (ribosomal protein S6 kinase B1): ExTRI2; PMID 15788682
- APP (amyloid beta precursor protein): ExTRI2; PMID 33044176
- PLXNB1 (plexin B1): ExTRI2; PMID 18025083
- RHOA (ras homolog family member A): ExTRI2; PMID 18025083
- MPZL3 (myelin protein zero like 3): ExTRI2; PMID 35249128
- CD6 (CD6 molecule): ExTRI2; PMID 33437521
- MAGEA1 (MAGE family member A1): ExTRI2; PMID 33437521
- CCL2 (C-C motif chemokine ligand 2): ExTRI2; PMID 35205376
- YWHAG (tyrosine 3-monooxygenase/tryptophan 5-monooxygenase activation protein gamma): ExTRI2; PMID 19946333
- ZNRF3 (zinc and ring finger 3): ExTRI2; PMID 34590584
- LCN2 (lipocalin 2): ExTRI2; PMID 25940797
- GADD45B (growth arrest and DNA damage inducible beta): ExTRI2; PMID 19946333
- SPINT2 (serine peptidase inhibitor, Kunitz type 2): ExTRI2; PMID 29890660
- GPT (glutamic--pyruvic transaminase): ExTRI2; PMID 25031572
- MIR449A (microRNA 449a): ExTRI2; PMID 30630697
- PTPN11 (protein tyrosine phosphatase non-receptor type 11): ExTRI2; PMID 29408807
- STK11 (serine/threonine kinase 11): ExTRI2; PMID 20448661
- CCL19 (C-C motif chemokine ligand 19): ExTRI2; PMID 33437521
- NUP62 (nucleoporin 62): ExTRI2; PMID 32216836
- MIR203A (microRNA 203a): ExTRI2; PMID 22157681
- TSC2 (TSC complex subunit 2): ExTRI2; PMID 34054427
- BCL2L2 (BCL2 like 2): ExTRI2; PMID 10944610
- THBS1 (thrombospondin 1): ExTRI2; PMID 15526350
- RHEB (Ras homolog, mTORC1 binding): ExTRI2; PMID 34054427
- RYK (receptor like tyrosine kinase): ExTRI2; PMID 3023053
- GHRH (growth hormone releasing hormone): ExTRI2; PMID 9302373
- KRT19 (keratin 19): ExTRI2; PMID 29363547, 33442539
- ITGA4 (integrin subunit alpha 4): ExTRI2; PMID 23354516
- ARHGAP12 (Rho GTPase activating protein 12): ExTRI2; PMID 18504429
- PTH (parathyroid hormone): ExTRI2; PMID 34169499
- MACC1 (MET transcriptional regulator MACC1): ExTRI2; PMID 30272372
- COMT (catechol-O-methyltransferase): ExTRI2; PMID 34211216
- FYN (FYN proto-oncogene, Src family tyrosine kinase): ExTRI2; PMID 21364031
- IQGAP1 (IQ motif containing GTPase activating protein 1): ExTRI2; PMID 36766826
- MIR134 (microRNA 134): ExTRI2; PMID 24440911
- CHDH (choline dehydrogenase): ExTRI2; PMID 19256522
- DLG4 (discs large MAGUK scaffold protein 4): ExTRI2; PMID 20142488
- SHANK3 (SH3 and multiple ankyrin repeat domains 3): ExTRI2; PMID 27086544
- XCR1 (X-C motif chemokine receptor 1): ExTRI2; PMID 33437521
- STMN1 (stathmin 1): ExTRI2; PMID 31785057
- ATM (ATM serine/threonine kinase): ExTRI2; PMID 33437521
- MIR204 (microRNA 204): ExTRI2; PMID 31582211
- GGT1 (gamma-glutamyltransferase 1): ExTRI2; PMID 25031572
- TP53 (tumor protein p53): ExTRI2; PMID 22889954
- CCL11 (C-C motif chemokine ligand 11): ExTRI2; PMID 35205376

Regulator: SLTM (SAFB like transcription modulator)
